Summary model
SRF Phosphorylation by Glycogen Synthase Kinase-3 Promotes Axon Growth in Hippocampal Neurons. Cong L. Li, et al. J Neurosci. 2014 Mar 12;34(11):4027-4042. PMC6705271, Figure 10

Summary model. Model of GSK-3-SRF signaling pathway in regulation of axon growth. Phosphorylation by GSK-3 on serine 224 results in the activation of SRF and subsequent recruitment of MKL-family cofactors. The SRF-MKL transcriptional complex activates genes, such as VCL and MAP1B. MAP1B regulates microtubule dynamics, whereas VCL tethers F-actin to focal adhesion junctions to promote neurite growth downstream of the GSK-3-SRF pathway. Absence of SRF or GSK-3 activity results in inhibition or attenuation of neurite growth.

Possible Homo sapiens genes, matched automatically to the figure's text: GSK3A, GSK3B, SRF, VCL
